Organism: Homo sapiens
Location: Cell membrane; Multi-pass membrane protein
General function: Involved in G-protein coupled receptor protein signaling pathway
Specific function: High affinity receptor for melatonin. Likely to mediates the reproductive and circadian actions of melatonin. The activity of this receptor is mediated by pertussis toxin sensitive G proteins that inhibit adenylate cyclase activity
Domains: 7tm_1 (PF00001)

Associated metabolites
Ramelteon (PMID 15695169, 16432265, 17389558, 16173650, 16730121, 15869323, 19228178, 19768947, 19568703, 17157111, 17015817, 17803013, 11752352); Melatonin (PMID 19463840, 15992934, 19449447, 20827520, 20674373, 19966183); Agomelatine (PMID 15289999)

Gene Ontology
Component: cell part; membrane part; intrinsic to membrane; integral to membrane
Function: molecular transducer activity; melatonin receptor activity; g-protein coupled receptor activity; transmembrane receptor activity; receptor activity; signal transducer activity
Process: g-protein coupled receptor protein signaling pathway; cell surface receptor linked signaling pathway; signaling pathway; signaling

References
PMID 15489334, PMID 7568007, PMID 10696804

Protein: Melatonin receptor type 1B (gene MTNR1B, UniProt P49286, HMDBP10873, locus 11q21-q22); also called Mel-1B-R, Mel1b receptor